Glycan: (Gal)3 (GlcNAc)5 (Man)3 (Asn)1
KEGG glycan G10704

[Properties]
  Mass: 1988.8 (Asn)
  Composition: (Gal)3 (GlcNAc)5 (Man)3 (Asn)1

[Cross-references]
  CCSD
  :
  1870
  7777
  7959
  7990
  8068
  17679
  GlyTouCan:
  G20815TK
  JCGGDB:
  JCGG-STR003233

[References]
  Townsend RR et al. Binding of N-linked bovine fetuin glycopeptides to isolated rabbit hepatocytes: Gal/GalNAc hepatic lectin discrimination between Gal beta(1,4)GlcNAc and Gal beta(1,3)GlcNAc in a triantennary structure. Biochemistry 25:5716-25 (1986) PMID:2430615
